SEED subsystem: CBSS-354.1.peg.2917

This is a cluster-based subsystem. It includes the maf gene,mreCD, cafA/ribonuclease G, tldD,
an amidohydrolase and an exported protein.


J Bacteriol. 1993 May;175(10):3139-45.
Amplification of the Bacillus subtilis maf gene results in arrested septum formation.
Butler YX, Abhayawardhane Y, Stewart GC.

Department of Microbiology, Univeristy of Kansas, Lawrence 66045.

The Bacillus subtilis homolog of the Escherichia coli morphogene orfE (of the mre operon) has been identified. The determinant is located on the chromosome immediately upstream of the mreBCD-minCD (divIVB) operon. The Maf protein shares substantial amino acid sequence identity with the E. coli OrfE protein. Introduction of the B. subtilis maf determinant on a multicopy plasmid into B. subtilis cells results in an inhibition of septation, which leads to extensive filamentation and loss of viability in the transformed cell population. Insertional inactivation of maf indicated that this gene is not essential for cell division.

PMID: 8387996
------------------------

NOTE: Rnase G cafA clustering with flagellar class 3 genes.

Identification of new flagellar genes of Salmonella enterica serovar Typhimurium.
Frye J, Karlinsey JE, Felise HR, Marzolf B, Dowidar N, McClelland M, Hughes KT.

Sidney Kimmel Cancer Center, San Diego, California 92121, USA.

RNA levels of flagellar genes in eight different genetic backgrounds were compared to that of the wild type by DNA microarray analysis. Cluster analysis identified new, potential flagellar genes, three putative methyl-accepting chemotaxis proteins, STM3138 (McpA), STM3152 (McpB), and STM3216(McpC), and a CheV homolog, STM2314, in Salmonella, that are not found in Escherichia coli. Isolation and characterization of Mud-lac insertions in cheV, mcpB, mcpC, and the previously uncharacterized aer locus of S. enterica serovar Typhimurium revealed them to be controlled by sigma28-dependent flagellar class 3 promoters. In addition, the srfABC operon previously isolated as an SsrB-regulated operon clustered with the flagellar class 2 operon and was determined to be under FlhDC control. The previously unclassified fliB gene, encoding flagellin methylase, clustered as a class 2 gene, which was verified using reporter fusions, and the fliB transcriptional start site was identified by primer extension analysis. RNA levels of all flagellar genes were elevated in flgM or fliT null strains. RNA levels of class 3 flagellar genes were elevated in a fliS null strain, while deletion of the fliY, fliZ, or flk gene did not affect flagellar RNA levels relative to those of the wild type. The cafA (RNase G) and yhjH genes clustered with flagellar class 3 transcribed genes. Null alleles in cheV, mcpA, mcpB, mcpC, and srfB did not affect motility, while deletion of yhjH did result in reduced motility compared to that of the wild type.

PMID: 16513753
--------------------

Biochem Biophys Res Commun. 1999 Jun 7;259(2):483-8.
Escherichia coli cafA gene encodes a novel RNase, designated as RNase G, involved in processing of the 5' end of 16S rRNA.
Wachi M, Umitsuki G, Shimizu M, Takada A, Nagai K.

Department of Bioengineering, Tokyo Institute of Technology, 4259 Nagatsuta, Midori-ku, Yokohama, 226-8501, Japan. [e-mail removed]

We found that the Escherichia coli cafA::cat mutant accumulated a precursor of 16S rRNA. This precursor migrated to the same position with 16.3S precursor found in the BUMMER strain that is known to be deficient in the 5' end processing of 16S rRNA. Accumulation of 16. 3S rRNA in the BUMMER mutant was complemented by introduction of a plasmid carrying the cafA gene. The mutant type cafA gene cloned from the BUMMER strain had a 11-bp deletion in its coding region. A small amount of the mature 16S rRNA was still formed in the cafA::cat mutant. This residual activity was found to be due to RNase E encoded by the rne/ams gene by rifampicin-chase experiments of the cafA::cat ams1 double mutant. These results indicated that the cafA gene encodes a novel RNase responsible for processing of the 5' end of 16S rRNA. Copyright 1999 Academic Press.

PMID: 10362534
-----------------

J Bacteriol. 2006 Nov;188(21):7668-76. Epub 2006 Aug 25.

Knockout and overexpression of pyrroloquinoline quinone biosynthetic genes in Gluconobacter oxydans 621H.
Hölscher T, Görisch H.

FG Technische Biochemie, Sekr. GG1, TU Berlin, Seestr. 13, D-13353 Berlin, Germany. [e-mail removed]

In Gluconobacter oxydans, pyrroloquinoline quinone (PQQ) serves as the cofactor for various membrane-bound dehydrogenases that oxidize sugars and alcohols in the periplasm. Proteins for the biosynthesis of PQQ are encoded by the pqqABCDE gene cluster. Our reverse transcription-PCR and promoter analysis data indicated that the pqqA promoter represents the only promoter within the pqqABCDE cluster of G. oxydans 621H. PQQ overproduction in G. oxydans was achieved by transformation with the plasmid-carried pqqA gene or the complete pqqABCDE cluster. A G. oxydans mutant unable to produce PQQ was obtained by site-directed disruption of the pqqA gene. In contrast to the wild-type strain, the pqqA mutant did not grow with d-mannitol, d-glucose, or glycerol as the sole energy source, showing that in G. oxydans 621H, PQQ is essential for growth with these substrates. Growth of the pqqA mutant, however, was found with d-gluconate as the energy source. The growth behavior of the pqqA mutant correlated with the presence or absence of the respective PQQ-dependent membrane-bound dehydrogenase activities, demonstrating the vital role of these enzymes in G. oxydans metabolism. A different PQQ-deficient mutant was generated by Tn5 transposon mutagenesis. This mutant showed a defect in a gene with high homology to the Escherichia coli tldD gene, which encodes a peptidase. Our results indicate that the tldD gene in G. oxydans 621H is involved in PQQ biosynthesis, possibly with a similar function to that of the pqqF genes found in other PQQ-synthesizing bacteria.

PMID: 16936032
-------------------

Literature:
Amplification of the Bacillus subtilis maf gene results in arrested septum formation. Butler YX Journal of bacteriology 1993 May, PMID 8387996
Escherichia coli cafA gene encodes a novel RNase, designated as RNase G, involved in processing of the 5' end of 16S rRNA. Wachi M Biochemical and biophysical research communications 1999 Jun 7, PMID 10362534
Knockout and overexpression of pyrroloquinoline quinone biosynthetic genes in Gluconobacter oxydans 621H. Hölscher T Journal of bacteriology 2006 Nov, PMID 16936032
Identification of new flagellar genes of Salmonella enterica serovar Typhimurium. Frye J Journal of bacteriology 2006 Mar, PMID 16513753